Drug: Naproxol (USAN/INN)
KEGG drug D05121

Properties:
  Formula: C14H16O2
  Exact mass: 216.1150
  Mol weight: 216.27

Efficacy:
  Analgesic, Anti-inflammatory, Antipyretic

Class:
  Anti-inflammatory
  DG01504  Nonsteroidal anti-inflammatory drug (NSAID)
  DG01908  Anti-inflammatory drug, propionic acid derivative

Classification:
  Drug groups > Anti-inflammatory > DG01504  Nonsteroidal anti-inflammatory drug (NSAID) > DG01908  Anti-inflammatory drug, propionic acid derivative

Comment:
  Propionic acid derivative

Cross-references:
  CAS: 26159-36-4
  PubChem: 47206846
  LigandBox: D05121
  NIKKAJI: J17.058E
